# GYS1
Type: protein
Organism: Homo sapiens
Identifier: P13807
Protein name: Glycogen [starch] synthase, muscle

Curated causal relations that act on it:
1. INSR (Insulin receptor) up-regulates the activity of GYS1 (indirect).
  Evidence (PMID 10909964; Homo sapiens, muscle, skeletal muscle): In skeletal muscle, insulin activates glycogen synthase by reducing phosphorylation at both NH2- and COOH-terminal sites of the enzyme and by elevating the levels of glucose-6-phosphate, an allosteric activator of glycogen synthase.
2. PPP1R3B (Protein phosphatase 1 regulatory subunit 3B) up-regulates GYS1 by binding.
  Evidence (PMID 36551183; Homo sapiens, liver): In the liver, PTG and PPP1R3B(GL)are expressed at roughly equivalent levels [55], and they jointly promote hepatic glycogen mobilization and storage. PTG overexpression significantly increased glycogen content, mainly due to its ability to promote the redistribution of PP1 and glycogen synthase to glycogen granules, significantly increasing GS activity and glycogen synthesis (Figure 2)
3. PPP1R3C (Protein phosphatase 1 regulatory subunit 3C) up-regulates GYS1 by binding.
  Evidence (PMID 36551183; Homo sapiens, liver): In the liver, PTG and PPP1R3B(GL)are expressed at roughly equivalent levels [55], and they jointly promote hepatic glycogen mobilization and storage. PTG overexpression significantly increased glycogen content, mainly due to its ability to promote the redistribution of PP1 and glycogen synthase to glycogen granules, significantly increasing GS activity and glycogen synthesis (Figure 2)
4. PPP1R3A (Protein phosphatase 1 regulatory subunit 3A) up-regulates GYS1 by dephosphorylation.
  Evidence (PMID 8250835; Homo sapiens, muscle, skeletal muscle): In skeletal muscle, the activation of glycogen synthase by insulin involves the dephosphorylation of serine residues that are phosphorylated by gsk3 and dephosphorylated by the glycogen-associated form of protein phosphatase-l (pp1g).
5. MYOD1/SWI/SNF complex (complex: MYOD1, PBX1, SWI/SNF complex) increases the expression of GYS1 by transcriptional regulation (indirect).
  Evidence (PMID 15870273; Homo sapiens, muscle): Swi/snf enzymes are necessary for myod to activate muscle gene transcription / myod increased the expression of 94 genes and decreased that of 70 genes /these 94 genes (represented by 96 array features) were analyzed for their dependence on a functional brg1-based swi/snf complex. In the presence of dominant-negative brg1, 29 genes did not achieve full activation by myod, as determined by statistical criteria (q 0.05) and a twofold or more decrease in expression level (table 1; see also table s1 in the supplemental material)
6. AMPK (complex: PRKAB2, PRKAG1, PRKAA2, PRKAA1, PRKAG3, PRKAG2, PRKAB1) down-regulates the activity of GYS1 by phosphorylation at Ser8 (MPLNRTLsMSSLPGL).
  Evidence (PMID 22233421; in vitro): Recombinant muscle GYS1 (glycogen synthase 1) and recombinant liver GYS2 were phosphorylated by recombinant AMPK (AMP-activated protein kinase) in a time-dependent manner and to a similar stoichiometry. The phosphorylation site in GYS2 was identified as Ser7, which lies in a favourable consensus for phosphorylation by AMPK. Phosphorylation of GYS1 or GYS2 by AMPK led to enzyme inactivation by decreasing the affinity for both UDP-Glc (UDP-glucose) [assayed in the absence of Glc-6-P (glucose-6-phosphate)] and Glc-6-P (assayed at low UDP-Glc concentrations).
7. DYRK1A (Dual specificity tyrosine-phosphorylation-regulated kinase 1A) down-regulates the activity of GYS1 by phosphorylation at Ser641 (YRYPRPAsVPPSPSL).
  Evidence (PMID 14593110; Chlorocebus aethiops, COS-7 cell): DYRK Family Protein Kinases Phosphorylate and Inactivate Glycogen Synthase. both protein kinases phosphorylate site 3a but no other sites that affect glycogen synthase activity.
8. DYRK1B (Dual specificity tyrosine-phosphorylation-regulated kinase 1B) down-regulates the activity of GYS1 by phosphorylation at Ser641 (YRYPRPAsVPPSPSL).
  Evidence (PMID 14593110; Chlorocebus aethiops, COS-7 cell): DYRK Family Protein Kinases Phosphorylate and Inactivate Glycogen Synthase. both protein kinases phosphorylate site 3a but no other sites that affect glycogen synthase activity.
9. GSK3A (Glycogen synthase kinase-3 alpha) down-regulates GYS1 by phosphorylation at Ser641 (YRYPRPAsVPPSPSL).
  Evidence (PMID 14593110; Homo sapiens, muscle, skeletal muscle): Glycogen synthase kinase-3 (gsk-3) phosphorylates four serine residues in the cooh terminus of glycogen synthase. Phosphorylation of one of these residues, ser640 (site 3a), causes strong inactivation of glycogen synthase
10. GSK3B (Glycogen synthase kinase-3 beta) down-regulates the activity of GYS1 by phosphorylation at Ser645 (RPASVPPsPSLSRHS), Ser649 (VPPSPSLsRHSSPHQ), Ser641 (YRYPRPAsVPPSPSL), Ser653 (PSLSRHSsPHQSEDE).
  Evidence (PMID 11427888): Glycogen synthase has multiple serines (residues 640, 644, 648 and 652) separated by three residues, and those Ser residues are phosphorylated sequentially by GSK3 from the C-terminal end after Ser 656 has been phosphorylated by casein kinase II.
  Evidence (PMID 6772446; in vitro): Glycogen synthase kinase-3 phosphorylates three serine residues on glycogen synthase (sites 3a, 3b and 3c) which are all located in the same nine-amino-acid segment of the polypeptide chain. The sequence in this region is: Arg-Tyr-Pro-Arg-Pro-Ala-Ser(P)-Val-Pro-Pro-Ser(P)-Pro-Ser-Leu-Ser(P)-Arg-.
  Evidence (PMID 14593110; Homo sapiens, muscle, skeletal muscle): Glycogen synthase kinase-3 (gsk-3) phosphorylates four serine residues in the cooh terminus of glycogen synthase. Phosphorylation of one of these residues, ser640 (site 3a), causes strong inactivation of glycogen synthase
11. PASK (PAS domain-containing serine/threonine-protein kinase) down-regulates the activity of GYS1 by phosphorylation.
  Evidence (PMID 16275910; in vitro): Recombinant human PASK (hPASK) phosphorylates purified muscle glycogen synthase, causing robust inactivation. Furthermore, hPASK interacts directly with glycogen synthase when expressed in cultured cells and this interaction and the phosphorylation of glycogen synthase by human PASK (hPASK) are inhibited by glycogen.
12. PRKACA (cAMP-dependent protein kinase catalytic subunit alpha) down-regulates the activity of GYS1 by phosphorylation at Ser8 (MPLNRTLsMSSLPGL), Ser698 (PEWPRRAsCTSSTSG).
  Evidence (PMID 6263629; in vitro): A reinvestigation of the phosphorylation of Rabbit Skeletal-muscle glycogen synthase by cyclic AMP dependent Protein Kinase: identification of the third site of phosphorylation at Serine-7
  Evidence (PMID 196939; in vitro): The results presented in this paper show that the phosphorylation of glycogen synthetase a by cyclic AMP-dependent protein kinase results in the phosphorylation of two distinct serines termed site-l and site-2, which account for 90% of the total phosphorylation
13. CSNK2A1 (Casein kinase II subunit alpha) acts, with unknown effect, on GYS1 by phosphorylation at Ser698 (PEWPRRAsCTSSTSG), Ser10 (LNRTLSMsSLPGLED), Ser653 (PSLSRHSsPHQSEDE), Ser649 (VPPSPSLsRHSSPHQ), Thr713 (SKRNSVDtATSSSLS), Ser645 (RPASVPPsPSLSRHS).
  Evidence (PMID 2117608; in vitro): With all four peptides, prior phosphorylation significantly stimulated phosphorylation by casein kinase I. From these results, we propose that there are substrates for casein kinase I for which prior phosphorylation is a critical determinant of protein kinase action.
  Evidence (PMID 2117608; in vitro): With all four peptides, prior phosphorylation significantly stimulated phosphorylation by casein kinase I. From these results, we propose that there are substrates for casein kinase I for which prior phosphorylation is a critical determinant of protein kinase action.   From analysis of 32P release during Edman degradation, no radioactively labeled phosphate was associated with Thr3 or Ser7, but could be accounted for by phosphorylation at Ser10
14. PRKACA (cAMP-dependent protein kinase catalytic subunit alpha) acts, with unknown effect, on GYS1 by phosphorylation at Ser8 (MPLNRTLsMSSLPGL).
  Evidence (PMID 2117608; in vitro): Phosphorylation of rabbit muscle glycogen synthase by cyclic AMP-dependent protein kinase has been shown to enhance subsequent phosphorylation by casein kinase I . phosphorylation at Ser7 is required for modification of Ser10 by casein kinase I.